Compound: Latifoline
KEGG compound C10344
Also called: (+)-Latifoline

Properties:
  Formula: C20H27NO7
  Exact mass: 393.1788
  Mol weight: 393.43

Classification:
  Phytochemical compounds > Alkaloids > Alkaloids derived from ornithine > Pyrrolizidine alkaloids

Cross-references:
  CAS: 6029-86-3
  PubChem: 12530
  KNApSAcK: C00002098
  NIKKAJI: J444.204K
